A compound

[Properties]
* Formula: C12H24O11
* Exact mass: 344.1319
* Mol weight: 344.31

[Reactions]
* this compound + H2O <=> D-Sorbitol + D-Galactose (R02926, EC 3.2.1.22)

[Pathways]
* Galactose metabolism (map00052)

The compound described above: Melibiitol
KEGG compound C05399
Also called: 6-O-alpha-D-Galactosyl-D-glucitol

[Cross-references]
* PubChem: 7766
* ChEBI: 27527
* J-GLOBAL: J15.208K
